neuromedin U receptor 1
KEGG ortholog K05052
Symbol: NMUR1

Pathways
Neuroactive ligand-receptor interaction (map04080)

Functional classification
KEGG Orthology (KO) > Brite Hierarchies > Protein families: signaling and cellular processes > G protein-coupled receptors
G protein-coupled receptors > Rhodopsin family > Peptide > Neuromedin U

Genes in model organisms
Homo sapiens (human): NMUR1
Mus musculus (house mouse): Nmur1
Drosophila melanogaster (fruit fly): CapaR, PK2-R1, PK2-R2, PK1-R
Caenorhabditis elegans (nematode): nmur-2
Rattus norvegicus (rat): Nmur1
Danio rerio (zebrafish): nmur1a, nmur3, nmur1b

Cross-references
GO: 0001607 0036401
TC: 9.A.14.1.13

References
Raddatz R et al. Identification and characterization of two neuromedin U receptors differentially expressed in peripheral tissues and the central nervous system. J Biol Chem 275:32452-9 (2000) doi:10.1074/jbc.M004613200
